JLO regulon
Arabidopsis thaliana, ATRM (Arabidopsis Transcriptional Regulatory Map)

Regulator gene: AT4G00220, Lateral organ boundaries (LOB) domain family protein

Activated targets (4):
- BUM1 (AT1G62360), KNOX/ELK homeobox transcription factor: PMID 17557810
- KNAT1 (AT4G08150), homeobox knotted-like protein: PMID 17557810
- CYCD3;1 (AT4G34160), CYCLIN D3;1: PMID 17557810
- CYCD3;2 (AT5G67260), CYCLIN D3;2: PMID 17557810

Repressed targets (5):
- PIN7 (AT1G23080), Auxin efflux carrier family protein: PMID 17557810
- PIN3 (AT1G70940), Auxin efflux carrier family protein: PMID 20852917, 17557810
- PIN1 (AT1G73590), Auxin efflux carrier family protein: PMID 20852917, 17557810
- PIN4 (AT2G01420), Auxin efflux carrier family protein: PMID 17557810
- AS1 (AT2G37630), myb-like HTH transcriptional regulator family protein: PMID 17557810
